Automatic matches of the figure's words to Homo sapiens gene names (unchecked): ATAD2, IER3, AURKA, PERP, CDC6, MYC, SMARCB1, TOP2A, DKC1, DUSP1, PDLIM3

Caption: Network of genes located within high-level copy number changes and deregulated across all of the cell lines and tumors. Ingenuity pathway analysis was used to assess the potential interconnection between genes representing the most significantly affected cellular functions. Red, increased expression; green, decreased expression.
Paper: Integrative Genomics Reveals Mechanisms of Copy Number Alterations Responsible for Transcriptional Deregulation in Colorectal Cancer. Jordi Camps, et al. Genes Chromosomes Cancer. ;48(11):1002-1017. PMC4721599, Figure 4
Pathway figure: Network of genes located within high-level copy number changes and deregulated across all of the cell lines and tumors
